Level of organisation: Cellular
Cell type: neuron
Component: process negative regulation of synaptic transmission (GO:0050805), object GABA receptor complex (GO:1902710), action decreased
Upstream events: Increased, Chloride conductance; Induction, Somatic muscle paralysis
Downstream events: Increased, Inhibitory postsynaptic potential; Inhibition, Feeding

Name: Increased, Neuronal synaptic inhibition
Key event 1015, AOP-Wiki

Part of:
- Ionotropic gamma-aminobutyric acid receptor activation mediated neurotransmission inhibition leading to mortality (AOP 160, as key event)
- Glutamate-gated chloride channel activation leading to neurotransmission inhibition associated mortality (AOP 161, as key event)
- Neuron defect induced early behavioral change (AOP 471, as key event)